ITGA11
Organism: Homo sapiens
Identifier: Q9UKX5
Protein name: Integrin alpha-11

Regulation collected from pathway and interaction resources:
- COL1A1 (Collagen alpha-1(I) chain) activates ITGA11 [CellTalkDB, Fantom5, HPMR, Ramilowski2015, STRING, Wang, connectomeDB2020, iTALK; PMID 7688313, 10464311, 11359786, 11856343, 2156854]
- COL1A2 (Collagen alpha-2(I) chain) activates ITGA11 [CellTalkDB, Fantom5, STRING, Wang, connectomeDB2020, iTALK; PMID 32196115, 30632962]
- CLEC11A (C-type lectin domain family 11 member A) acts on ITGA11 [connectomeDB2020; PMID 30632962]
- CSK (Tyrosine-protein kinase CSK) activates ITGA11 [Adhesome; PMID 10592173]
- ETS1 (Protein C-ets-1) activates ITGA11 [SIGNOR; PMID 16300938]
- SP1 (Transcription factor Sp1) activates ITGA11 [SIGNOR; PMID 16300938]
- SP3 (Transcription factor Sp3) activates ITGA11 [SIGNOR; PMID 16300938]
- Signalling regulators without a cited paper, each inhibits ITGA11: CBL [Wang]
- Signalling regulators without a cited paper, each activates ITGA11: CHAD, COL11A1, COL11A2, COL2A1, COL3A1, COL4A1, COL4A2, COL4A4, COL4A6, COL5A1, COL5A2, COL5A3, COL6A1, COL6A2, COL6A3, COL6A6, COMP, IBSP, LAMA1, LAMA2, LAMA3, LAMA4, LAMA5, LAMB1, LAMB2, LAMB3, LAMB4, LAMC1, LAMC2, LAMC3, RELN, SPP1, THBS1, THBS2, THBS3, THBS4, TNC, TNN, TNR, TNXB, VTN, VWF [Wang]; FN1 [KEGG, Wang]; PRG4, SEPTIN9 [KEGG]
- AR (Androgen receptor) regulates transcription of ITGA11 [HTRIdb; PMID 20610535]
- SMAD2 (SMAD family member 2) induces transcription of ITGA11 [TFactS; PMID 19913614]
- SMAD3 (SMAD family member 3) induces transcription of ITGA11 [HOCOMOCO, TFactS, DoRothEA confidence A; PMID 19913614]
- hsa-miR-29a-3p targets the mRNA of ITGA11 [miRTarBase; PMID 20971881]
- hsa-miR-516b-5p targets the mRNA of ITGA11 [miRTarBase; PMID 33174014]
- Binding partners, no direction known: ITGB1 [Adhesome, HPRD, Wang; PMID 10486209]

Intercellular roles and location: adhesion, cell surface, extracellular, intracellular, matrix adhesion, plasma membrane transmembrane, receptor, transmembrane, transmembrane predicted